Caption: Metabolic pathway of the three main stages of infection caused by F. graminearum in wheat (adapted from Chetouhi et al. (2016) []). AOX: alternative oxidase, E: gene expression unchanged; E+: gene up-regulation; E−: gene down-regulation; PCD: programmed cell death; PR: pathogenesis-related genes; TCA: tricarboxylic acid; UGT: UDP-glucuronosyltransferase. Modifications: emphasis on gene expression profiles using “+” and “−“ indicators, simplification of graphic presentation.
Paper: A Review of the Interactions between Wheat and Wheat Pathogens: Zymoseptoria tritici, Fusarium spp. and Parastagonospora nodorum. Adrian Duba, et al. Int J Mol Sci. 2018 Apr;19(4):1138. PMC5979484, F2
Pathway figure: Metabolic pathway of the three main stages of infection caused by F
